Koduru2022 - Lactococcus lactis subsp. cremoris MG1363 (BioModels MODEL2210190011): Glycerophospholipid metabolism
Organism: Lactococcus lactis
30 reactions and 22 genes.

reaction | equation | compartment | EC | gene rule | PMID
CFAS: cyclopropane fatty acid synthase n180 | cis Octadec 2 enoyl acyl carrier protein + S Adenosyl L methionine -> S Adenosyl L homocysteine + cyclopropanoyl octadecanoyl acyl carrier protein + H | cytosol | - | COBRAProtein128 | -
AGAT: 1 Acyl glycerol 3 phosphate acyltransferase lactis specific specific | 0.03 cis Hexadec 2 enoyl acyl carrier protein + 0.44 cis Octadec 2 enoyl acyl carrier protein + 0.005 cis Tetradec 2 enoyl acyl carrier protein + 0.01 1 Acyl sn glycerol 3 phosphate lactis specific + 0.13 cyclopropanoyl octadecanoyl acyl carrier protein + 0.09 Tetradecanoyl acyl carrier protein + 0.01 Octadecanoyl acyl carrier protein + 0.295 Hexadecanoyl acyl carrier protein -> acyl carrier protein + 0.01 phosphatidic acid Lactis specific | cytosol | 2.3.1.51 | COBRAProtein53 | -
DASYN: CDP Diacylglycerol synthetase Lactis specific | CTP + H + 0.01 phosphatidic acid Lactis specific <-> 0.01 CDPdiacylglycerol lactis specific + Diphosphate | cytosol | 2.7.7.41 | COBRAProtein168 | -
PGSA: Phosphatidylglycerol synthase lactis specific | 0.01 CDPdiacylglycerol lactis specific + sn Glycerol 3 phosphate <-> CMP + H + 0.01 Phosphatidylglycerophosphate lactis specific | cytosol | 2.7.8.5 | COBRAProtein438 | -
PGPP: Phosphatidylglycerol phosphate phosphatase Lactis specific | H2O + 0.01 Phosphatidylglycerophosphate lactis specific -> 0.01 Phospatidylglycerol Lactis specific + Phosphate | cytosol | 3.1.3.27 | - | -
CLPNS: Cardiolipin Synthase lactis specific | 0.02 Phospatidylglycerol Lactis specific <-> 0.01 Cardiolipin lactis specific + Glycerol | cytosol | 2.7.8.41 | COBRAProtein135 | -
GLYK: glycerol kinase | ATP + Glycerol -> ADP + sn Glycerol 3 phosphate + H | cytosol | 2.7.1.30 | COBRAProtein280 or COBRAProtein281 | -
G3PCT: glycerol 3 phosphate cytidylyltransferase | CTP + sn Glycerol 3 phosphate + H -> CDPglycerol + Diphosphate | cytosol | 2.7.7.39 | COBRAProtein234 | -
G3PD1: glycerol 3 phosphate dehydrogenase NAD | sn Glycerol 3 phosphate + NAD+ <-> Dihydroxyacetone_phosphate + H + Nicotinamide adenine dinucleotide reduced | cytosol | 1.1.1.94 | COBRAProtein235 | -
G3PD2: glycerol 3 phosphate dehydrogenase NADP | sn Glycerol 3 phosphate + NADP+ <-> Dihydroxyacetone_phosphate + H + Nicotinamide adenine dinucleotide phosphate reduced | cytosol | 1.1.1.94 | COBRAProtein235 | -
G3PD: glycerol 3 phosphate dehydrogenase FAD | FAD + sn Glycerol 3 phosphate <-> Dihydroxyacetone_phosphate + FADH2 | cytosol | 1.1.99.5 | COBRAProtein236 | -
G3PD6: glycerol 3 phosphate dehydrogenase menaquinone 7 | sn Glycerol 3 phosphate + Menaquinone_7 -> Dihydroxyacetone_phosphate + Menaquinol_7 | cytosol | 1.1.99.5 | COBRAProtein236 | -
GAT1: glycerol 3 phosphate acyltransferase Lactis specific | 0.03 cis Hexadec 2 enoyl acyl carrier protein + 0.44 cis Octadec 2 enoyl acyl carrier protein + 0.005 cis Tetradec 2 enoyl acyl carrier protein + 0.13 cyclopropanoyl octadecanoyl acyl carrier protein + sn Glycerol 3 phosphate + 0.09 Tetradecanoyl acyl carrier protein + 0.01 Octadecanoyl acyl carrier protein + 0.295 Hexadecanoyl acyl carrier protein -> acyl carrier protein + 0.01 1 Acyl sn glycerol 3 phosphate lactis specific | cytosol | 2.3.1.15 | COBRAProtein249 or COBRAProtein250 | -
ASYN: CDP-acylglycerol synthetase | 0.01 1 Acyl sn glycerol 3 phosphate lactis specific + CTP + H <-> 0.01 CDPmonoacylglycerol lactis specific + Diphosphate | cytosol | 2.7.7.41 | COBRAProtein168 | -
LPGSA: Phosphatidylglycerol synthase LME | CDPmonoacylglycerol lactis specific + sn Glycerol 3 phosphate <-> CMP + H + lpg_LLA | cytosol | 2.7.8.5 | COBRAProtein438 | -
G3PO: glycerol 3-phosphate oxidase | sn Glycerol 3 phosphate + O2 -> Dihydroxyacetone_phosphate + Hydrogen_peroxide | cytosol | 1.1.3.21 | COBRAProtein236 | -
GLYCDx: Glycerol dehydrogenase | Glycerol + NAD+ -> Dihydroxyacetone + H + Nicotinamide adenine dinucleotide reduced | cytosol | 1.1.1.6 | COBRAProtein593 | -
LPGS: lysylphosphatidyl glycerol synthetase | L Lysine tRNA Lys + 0.01 Phospatidylglycerol Lactis specific -> 0.01 1 lysyl phosphatidyl glycerol lactis specific + tRNA Lys | cytosol | - | - | -
PAPA: Phosphatidate phosphatase (LLA specific) | H2O + 0.01 phosphatidic acid Lactis specific -> 0.01 1 2 diacylglycerol lactis specific + Phosphate | cytosol | 3.1.3.4 | COBRAProtein550 | -
DAGK: Diacylglycerol kinase Lactis specific | 0.01 1 2 diacylglycerol lactis specific + ATP -> ADP + H + 0.01 phosphatidic acid Lactis specific | cytosol | 2.7.1.107 | COBRAProtein160 or COBRAProtein159 or COBRAProtein161 | -
UGT1: UDP glucosyltransferase monoacylglycerol | 0.01 1 2 diacylglycerol lactis specific + UDPglucose -> H + 0.01 monoglucosyl 1 2 diacylglycerol + UDP | cytosol | - | COBRAProtein544 | -
UGT2: UDP glucosyltransferase diacylglycerol | 0.01 monoglucosyl 1 2 diacylglycerol + UDPglucose -> 0.01 diglucosyl 1 2 diacylglycerol + H + UDP | cytosol | - | COBRAProtein544 | -
CRB: CPS synthase complex LLA specific | dTDP 6 deoxy L mannose + 4 H2O + 2 UDPglucose + UDPgalactose <-> Polysaccharide units Lactis specific + dTDP + 5 H + 2 UDP + UMP | cytosol | - | COBRAProtein139 | -
GPDDA2: Glycerophosphodiester phosphodiesterase Glycerophosphoethanolamine | sn Glycero 3 phosphoethanolamine + H2O -> Ethanolamine + sn Glycerol 3 phosphate + H | cytosol | 3.1.4.46 | COBRAProtein288 or COBRAProtein287 | -
GPDDA3: Glycerophosphodiester phosphodiesterase Glycerophosphoserine | Glycerophosphoserine + H2O -> sn Glycerol 3 phosphate + H + L_Serine | cytosol | 3.1.4.46 | COBRAProtein288 or COBRAProtein287 | -
GPDDA4: Glycerophosphodiester phosphodiesterase Glycerophosphoglycerol | Glycerophosphoglycerol + H2O -> sn Glycerol 3 phosphate + Glycerol + H | cytosol | 3.1.4.46 | COBRAProtein288 or COBRAProtein287 | -
GPDDA5: Glycerophosphodiester phosphodiesterase Glycerophosphoinositol | sn Glycero 3 phospho 1 inositol + H2O -> sn Glycerol 3 phosphate + H + myo_Inositol | cytosol | 3.1.4.46 | COBRAProtein288 or COBRAProtein287 | -
LPLIPA5: Lysophospholipase | agpc_LLA + H2O <-> apg_LLA + sn Glycero 3 phosphocholine | cytosol | - | COBRAProtein586 | -
GPDDA1: Glycerophosphodiester phosphodiesterase sn Glycero 3 phosphocholine | sn Glycero 3 phosphocholine + H2O -> Choline + sn Glycerol 3 phosphate + H | cytosol | 3.1.4.46 | COBRAProtein288 or COBRAProtein287 | -
CFAS_190: cyclopropane fatty acid synthase (c19) | S Adenosyl L methionine + Cis-octadec-9-enoyl-[acyl-carrier protein] (n-C18 1) -> S Adenosyl L homocysteine + H + stercuACP | cytosol | 2.1.1.79 | COBRAProtein128 | -

Genes: COBRAProtein53, COBRAProtein128, COBRAProtein135, COBRAProtein139, COBRAProtein160, COBRAProtein159, COBRAProtein161, COBRAProtein168, COBRAProtein234, COBRAProtein235, COBRAProtein236, COBRAProtein249, COBRAProtein250, COBRAProtein280, COBRAProtein281, COBRAProtein288, COBRAProtein287, COBRAProtein438, COBRAProtein544, COBRAProtein586, COBRAProtein593, COBRAProtein550